# Histidine-binding periplasmic protein (hisJ, b2309, UniProt P0AEU0); also called HBP

Organism: Escherichia coli K-12 MG1655
Location: Periplasm
General function: Involved in transporter activity
Specific function: Component of the high-affinity histidine permease, a binding-protein-dependent transport system. The other components are proteins hisQ, hisM, and hisP

## Reactions
L-Histidine + Adenosine triphosphate + Water => Adenosine diphosphate + Phosphate + Hydrogen ion + L-Histidine + ADP

## Metabolites
Adenosine triphosphate; ADP; Hydrogen ion; L-Histidine; Phosphate; Water

## Gene Ontology
Component: cell part; outer membrane-bounded periplasmic space; periplasmic space
Function: transporter activity
Process: establishment of localization; transport

## References
PMID 9278503, PMID 16738553, PMID 9298646, PMID 9600841, PMID 9205837, PMID 8161536